MNXR191661: reaction in the MetaNetX namespace

Reaction: deoxynivalenol = 3-acetyldeoxynivalenol
Not balanced or not checked.
Compounds:
- deoxynivalenol (MNXM1108438; metacycM:CPD-18421), C15H20O6, charge 0, SMILES CC1=C[C@H]2O[C@@H]3[C@H](O)C[C@@](C)(C34CO4)[C@@]2(CO)[C@H](O)C1=O
- 3-acetyldeoxynivalenol (MNXM164210; metacycM:CPD-18419), C17H22O7, charge 0, SMILES CC(=O)O[C@@H]1C[C@@]2(C)C3(CO3)[C@@H]1O[C@@H]1C=C(C)C(=O)[C@@H](O)[C@@]12CO

The same reaction in each source database:
- ModelSEED rxn47934: 3-ADON = DON
